Organism: Homo sapiens

Steps in order:

Step 1. Formation of ADAR2 homodimer
At the beginning of this reaction, 2 molecules of 'ADAR2 protein' is present. At the end of this reaction, 1 molecule of 'ADAR2 homodimer' is present (Cho et al.2003, Gallo et al. 2003).
This reaction takes place in the 'nucleus'.
2 ADARB1 -> ADAR2 homodimer
Location: nucleoplasm
Where:
  ADAR2 homodimer = complex of 2 ADARB1
PMID: 12840004, 12618436
Leads to: step 2

Step 2. Binding of ADAR2 homodimer to dsRNA duplex
At the beginning of this reaction, 1 molecule of 'dsRNA duplex', and 1 molecule of 'ADAR2 homodimer' are present. At the end of this reaction, 1 molecule of 'Editosome (ADAR2) complex' is present.
This reaction takes place in the 'nucleus'.
dsRNA duplex + ADAR2 homodimer -> Editosome (ADAR2) complex
Location: nucleoplasm
Where:
  Editosome (ADAR2) complex = complex of dsRNA duplex, ADAR2 homodimer
PMID: 9149227
Follows, from another pathway: Formation of dsRNA structure by looping
Leads on, in another pathway, to: Deamination at C6 position of adenosine in Editosome (ADAR2)

Step 3. Formation of ADAR1 homodimer
At the beginning of this reaction, 2 molecules of 'ADAR1 protein' is present. At the end of this reaction, 1 molecule of 'ADAR1 homodimer ' is present (Cho et al.2003, Gallo et al. 2003).
This reaction takes place in the 'nucleus'.
2 ADAR -> ADAR1 homodimer
Location: nucleoplasm
Where:
  ADAR1 homodimer = complex of 2 ADAR
PMID: 12840004, 12618436
Leads to: step 4

Step 4. Binding of ADAR1 homodimer to dsRNA duplex
At the beginning of this reaction, 1 molecule of 'dsRNA duplex', and 1 molecule of 'ADAR1 homodimer ' are present. At the end of this reaction, 1 molecule of 'Editosome (ADAR1) complex' is present.
This reaction takes place in the 'nucleus' (Cho et al. 2003).
dsRNA duplex + ADAR1 homodimer -> Editosome (ADAR1) complex
Location: nucleoplasm
Where:
  Editosome (ADAR1) complex = complex of dsRNA duplex, ADAR1 homodimer
PMID: 12618436
Follows, from another pathway: Formation of dsRNA structure by looping
Leads on, in another pathway, to: Deamination at C6 position of adenosine in Editosome (ADAR1)

Genes (2): ADAR, ADARB1

Name of the pathway: Formation of editosomes by ADAR proteins
Reactome R-HSA-77042

Parent pathway: mRNA Editing: A to I Conversion

It is still unclear how ADAR 1 and ADAR 2 proteins form the editosomes with the target RNA. Other components of these editosomes for A to I editing are unknown.